CYP4F11: innate immunity interactions
Curated in InnateDB. Organism: Homo sapiens.

CYP4F11 interacts with EGR1 (physical association; CYP4F11 dna). chromatin immunoprecipitation assay, prostate cancer cell line, PMID 19032775